Ppp3r2 (MGI:MGI:107171)
GO-CAM causal activity model. Organism: Mus musculus.

Annotated activities:
- Ppp3r2 has calcium-dependent protein serine/threonine phosphatase regulator activity [mutant phenotype: PMID 26429887]
- Ppp3r2 acts causally upstream of or within penetration of zona pellucida [mutant phenotype: PMID 26429887]
Other statements:
- Ppp3r2 (located in sperm flagellum (part of sperm)) [direct assay: PMID 26429887]
- Ppp3r2 (located in sperm mitochondrial sheath (part of sperm)) [direct assay: PMID 34446558]
- Ppp3r2 (part of calcineurin complex (located in sperm flagellum (part of sperm))) [genetic interaction: PMID 26429887]
- Ppp3r2 (part of calcineurin complex (part of testis)) [direct assay: PMID 1325794]